Kinetic measurements of one enzymatic reaction
Rhodococcus erythropolis: NDMA-dependent alcohol dehydrogenase (EC 1.1.99.36).
  forward direction; rate law Allosteric feedback inhibition; pH 7, 20 °C; concentration(N,N-Dimethyl-4-nitrosoaniline) 2.8e-05 M, Ki(1-Phenylethanol) 0.014 M, Vmax 2e-05 mol s^-1 g^-1, concentration(1-Phenylethanol) 1e-06 to 0.2 M, Km(1-Phenylethanol) 0.0028 M, Vmax/Km(1-Phenylethanol) 7.333 s^-1 g^-1

Reaction: 1-Phenylethanol + N,N-Dimethyl-4-nitrosoaniline <-> Acetophenone + 4-(Hydroxylamino)-N,N-dimethylaniline (SABIO-RK)
MetaNetX Reaction: MNXR172158